Relations of Homo sapiens GRIP2 in Comparative Toxicogenomics Database, through Pathway Commons
This database curates links between chemicals and genes. Its gene-to-gene pairs are inferred by rule, often only because both genes are linked to the same chemical, so the cited papers may not show a direct effect.

GRIP2 is affected by CGP 52608 [PMID 28238834]; S-(1,2-dichlorovinyl)-L-cysteine [PMID 35811015]; acrylamide [PMID 32763439]; aflatoxin B1 [PMID 21641981, 27153756]; benzo[a]pyrene [PMID 27901495]; benzo[e]pyrene [PMID 30157460]; bisphenol A [PMID 31601247]; butanal [PMID 26079696]; cisplatin [PMID 27392435]; lead(0) [PMID 28903495]; lipopolysaccharide [PMID 35811015]; methapyrilene [PMID 30157460]; niclosamide [PMID 36318118]; permethrin [PMID 37047231]; valproic acid [PMID 29154799]; zoledronic acid [PMID 24714768].
GRIP2 is in a complex with RORA.